A biochemical reaction

Equation
Chlorophyllide + 2 H+ <=> Pheophorbide a + Magnesium cation

Compounds
- H+ (C00080, H)
- Magnesium cation (C00305, Mg)
- Chlorophyllide (C02139, C35H34MgN4O5)
- Pheophorbide a (C18021, C35H36N4O5)

Substrate-product pairs
- Chlorophyllide / Pheophorbide a (RC01012)

Pathways
- Porphyrin metabolism (map00860)
- Biosynthesis of secondary metabolites (map01110)

This reaction is chlorophyllide magnesium-lyase (pheophorbide-forming).
KEGG reaction R09033

Enzymes
- magnesium dechelatase (EC 4.99.1.10)

Orthologs
- magnesium dechelatase (SGR, SGRL, K22013): Arabidopsis AT1G44000, AT4G11910, AT4G11911, NYE1

Cross-references
- RHEA: 52795
